iCstrKCNa01FB23 (BioModels MODEL2304270005): Purine metabolism
Organism: Corynebacterium striatum
51 reactions and 49 genes.

reaction | equation | compartment | EC | gene rule | PMID
Adenylate kinase | AMP + ATP <-> 2 ADP | cytosol | 2.7.4.3 | WP_086892064 | -
Adenylate cyclase | ATP -> CAMP + Diphosphate | cytosol | 4.6.1.1 | WP_086890435 or WP_086892209 | -
3',5'-cyclic-nucleotide phosphodiesterase | CAMP + H2O -> AMP + H+ | cytosol | 3.1.4.53 | - | -
Adenine phosphoribosyltransferase | Adenine + 5-Phospho-alpha-D-ribose 1-diphosphate -> AMP + Diphosphate | cytosol | 2.4.2.8 | WP_086891286 | -
Ap4A hydrolase | P1,P4-Bis(5'-adenosyl) tetraphosphate + H2O -> 2 ADP + 2 H+ | cytosol | 3.6.1.41 | WP_086891272 | -
Deoxyadenylate kinase | ATP + DAMP <-> ADP + DADP | cytosol | 2.7.4.3 | WP_086890480 | -
Nucleoside-diphosphate kinase (ATP:dADP) | ATP + DADP <-> ADP + DATP | cytosol | 2.7.4.6 | WP_034657564 | -
Glutamine phosphoribosyldiphosphate amidotransferase | L-Glutamine + H2O + 5-Phospho-alpha-D-ribose 1-diphosphate -> L-Glutamate + Diphosphate + 5-Phospho-beta-D-ribosylamine | cytosol | 2.4.2.14 | WP_086890759 or WP_086891102 | -
Phosphoribosylglycinamide synthase | ATP + Glycine + 5-Phospho-beta-D-ribosylamine <-> ADP + N1-(5-Phospho-D-ribosyl)glycinamide + H+ + Phosphate | cytosol | 6.3.4.13 | WP_086890747 | -
Phosphoribosylglycinamide formyltransferase | 10-Formyltetrahydrofolate + N1-(5-Phospho-D-ribosyl)glycinamide <-> N2-Formyl-N1-(5-phospho-D-ribosyl)glycinamide + H+ + 5,6,7,8-Tetrahydrofolate | cytosol | 2.1.2.2 | WP_086892453 | -
Phosphoribosylformylglycinamidine synthase | ATP + N2-Formyl-N1-(5-phospho-D-ribosyl)glycinamide + L-Glutamine + H2O -> ADP + 2-(Formamido)-N1-(5-phospho-D-ribosyl)acetamidine + L-Glutamate + H+ + Phosphate | cytosol | 6.3.5.3 | WP_086890752 | -
Phosphoribosylaminoimidazole synthase | ATP + 2-(Formamido)-N1-(5-phospho-D-ribosyl)acetamidine -> ADP + 5-amino-1-(5-phospho-D-ribosyl)imidazole + H+ + Phosphate | cytosol | 6.3.3.1 | WP_086890760 | -
Phosphoribosylaminoimidazole carboxylase | 5-amino-1-(5-phospho-D-ribosyl)imidazole + CO2 <-> 5-amino-1-(5-phospho-D-ribosyl)imidazole-4-carboxylate + 2 H+ | cytosol | 4.1.1.21 | WP_086891930 or (WP_086891858 and WP_086892476) or (WP_086891930 and WP_086892476) | -
Phosphoribosylaminoimidazolesuccinocarboxamide synthase | 5-amino-1-(5-phospho-D-ribosyl)imidazole-4-carboxylate + L-Aspartate + ATP -> (S)-2-[5-Amino-1-(5-phospho-D-ribosyl)imidazole-4-carboxamido]succinate + ADP + H+ + Phosphate | cytosol | 6.3.2.6 | WP_086890749 | -
Adenylosuccinate lyase | (S)-2-[5-Amino-1-(5-phospho-D-ribosyl)imidazole-4-carboxamido]succinate <-> 5-Amino-1-(5-Phospho-D-ribosyl)imidazole-4-carboxamide + Fumarate | cytosol | 4.3.2.2 | WP_086890748 | -
Phosphoribosylaminoimidazolecarboxamide formyltransferase | 10-Formyltetrahydrofolate + 5-Amino-1-(5-Phospho-D-ribosyl)imidazole-4-carboxamide <-> 5-Formamido-1-(5-phospho-D-ribosyl)imidazole-4-carboxamide + 5,6,7,8-Tetrahydrofolate | cytosol | 2.1.2.3 | WP_086891762 | -
IMP cyclohydrolase | H2O + IMP <-> 5-Formamido-1-(5-phospho-D-ribosyl)imidazole-4-carboxamide | cytosol | 3.5.4.10 | WP_086891762 | -
Adenylsuccinate lyase | N6-(1,2-Dicarboxyethyl)-AMP <-> AMP + Fumarate | cytosol | 4.3.2.2 | WP_086890748 | -
GAR transformylase-T | ATP + Formate + N1-(5-Phospho-D-ribosyl)glycinamide -> ADP + N2-Formyl-N1-(5-phospho-D-ribosyl)glycinamide + H+ + Phosphate | cytosol | 2.1.2.- | WP_086890658 | -
Guanosine kinase | ATP + Guanosine -> ADP + GMP + H+ | cytosol | 2.7.1.73 | - | -
Guanylate kinase (GMP:ATP) | ATP + GMP <-> ADP + GDP | cytosol | 2.7.4.8 | WP_086891460 | -
GTP diphosphokinase | ATP + GTP -> AMP + Guanosine 3'-diphosphate 5'-triphosphate | cytosol | 2.7.6.5 | WP_086891287 | -
Guanine phosphoribosyltransferase | Guanine + 5-Phospho-alpha-D-ribose 1-diphosphate -> GMP + Diphosphate | cytosol | 2.4.2.8 | WP_086890390 | -
Inosine hydrolase | H2O + Inosine -> Hypoxanthine + D-Ribose | cytosol | 3.2.2.8 | WP_086891423 | -
Hypoxanthine phosphoribosyltransferase (Hypoxanthine) | Hypoxanthine + 5-Phospho-alpha-D-ribose 1-diphosphate -> IMP + Diphosphate | cytosol | 2.4.2.8 | WP_086890390 or WP_086890697 | -
Adenylosuccinate synthase | L-Aspartate + GTP + IMP -> N6-(1,2-Dicarboxyethyl)-AMP + GDP + 2 H+ + Phosphate | cytosol | 6.3.4.4 | WP_086890657 | -
IMP dehydrogenase | H2O + IMP + NAD+ -> H+ + NADH + Xanthosine 5'-phosphate | cytosol | 1.1.1.205 | WP_086891501 or (WP_086892032 and WP_086892033) | -
GMP synthase | ATP + L-Glutamine + H2O + Xanthosine 5'-phosphate -> AMP + L-Glutamate + GMP + 2 H+ + Diphosphate | cytosol | 6.3.5.2 | WP_086892484 | -
Nucleoside-diphosphate kinase (ATP:GDP) | ATP + GDP <-> ADP + GTP | cytosol | 2.7.4.6 | WP_034657564 | -
Nucleoside-triphosphatase (ATP) | ATP + H2O -> ADP + H+ + Phosphate | cytosol | 3.6.4.9 | WP_086890636 or WP_086891395 or WP_086891842 | -
Nucleoside-triphosphatase (GTP) | GTP + H2O -> GDP + H+ + Phosphate | cytosol | 3.6.5.6 | WP_086891842 | -
Nucleoside triphosphate pyrophosphorylase (xtp) | H2O + XTP -> H+ + Diphosphate + Xanthosine 5'-phosphate | cytosol | 3.6.1.66 | WP_086890803 | -
Nucleoside triphosphate pyrophosphorylase (gtp) | GTP + H2O -> GMP + H+ + Diphosphate | cytosol | 3.6.1.8 | WP_086891703 or WP_086892305 | -
Nucleoside triphosphate pyrophosphorylase (atp) | ATP + H2O -> AMP + H+ + Diphosphate | cytosol | 3.6.1.8 | WP_086891703 | -
Guanosine-3',5'-bis(diphosphate) 3'-diphosphatase | H2O + Guanosine 3',5'-bis(diphosphate) -> GDP + Diphosphate + H+ | cytosol | 3.1.7.2 | WP_086891487 | -
Pyruvate kinase | ADP + H+ + Phosphoenolpyruvate -> ATP + Pyruvate | cytosol | 2.7.1.40 | WP_086892003 or WP_086892379 | -
Ribonucleoside-diphosphate reductase (ADP) | ADP + Reduced thioredoxin -> DADP + H2O + Oxidized thioredoxin | cytosol | 1.17.4.1 | WP_086890559 or WP_086890791 or WP_086890861 | -
Ribonucleoside-diphosphate reductase (GDP) | GDP + Reduced thioredoxin -> DGDP + H2O + Oxidized thioredoxin | cytosol | 1.17.4.1 | WP_086890559 or WP_086890791 or (WP_046645813 and WP_086890792) | -
Deoxyguanylate kinase (dGMP:ATP) | ATP + DGMP <-> ADP + DGDP | cytosol | 2.7.4.8 | WP_086891460 | -
Nucleoside-diphosphate kinase (ATP:dGDP) | ATP + DGDP <-> ADP + DGTP | cytosol | 2.7.4.6 | WP_034657564 | -
Nucleoside triphosphate pyrophosphorylase (dgtp) | DGTP + H2O -> DGMP + H+ + Diphosphate | cytosol | 3.6.1.19 | WP_086891703 or WP_086892305 | -
Nucleoside triphosphate tripolyhydrolase | DGTP + H2O -> Deoxyguanosine + Inorganic triphosphate | cytosol | 3.1.5.1 | WP_086890949 | -
Ribonucleoside triphosphate reductase  ATP | ATP + Reduced thioredoxin -> DATP + H2O + Oxidized thioredoxin | cytosol | 1.17.4.2 | WP_086892090 | -
Ribonucleoside triphosphate reductase  GTP | GTP + Reduced thioredoxin -> DGTP + H2O + Oxidized thioredoxin | cytosol | 1.17.4.2 | WP_086892090 | -
Sulfate adenylyltransferase | ATP + H+ + Sulfate -> Adenosine 5'-phosphosulfate + Diphosphate | cytosol | 2.7.7.4 | WP_086891720 or (WP_086890628 and WP_086890629) | -
Adenylyl-sulfate kinase | Adenosine 5'-phosphosulfate + ATP -> ADP + H+ + 3'-Phosphoadenylyl sulfate | cytosol | 2.7.1.25 | WP_086890628 and WP_086890629 | -
Xanthine phosphoribosyltransferase | 5-Phospho-alpha-D-ribose 1-diphosphate + Xanthine -> Diphosphate + Xanthosine 5'-phosphate | cytosol | 2.4.2.8 | WP_086890390 | -
ATP maintenance requirement | ATP + H2O -> ADP + H+ + Phosphate | cytosol | 3.6.4.9 | none (spontaneous) | -
Nucleoside diphosphate kinase  ATPIDP | ATP + IDP -> ADP + ITP | cytosol | 2.7.4.6 | WP_034657564 | -
Nucleoside-triphosphatase (ITP) | H2O + ITP -> H+ + IDP + Phosphate | cytosol | 3.6.1.5 | WP_086891842 | -
Nucleoside triphosphate pyrophosphorylase (itp) | H2O + ITP -> H+ + IMP + Diphosphate | cytosol | 3.6.1.8 | WP_086890803 | -